ADP-ribose diphosphatase
EC 3.6.1.13
Class: Hydrolases > Acting on acid anhydrides > In phosphorus-containing anhydrides
Systematic name: ADP-D-ribose ribophosphohydrolase
Also called: ADPribose pyrophosphatase; adenosine diphosphoribose pyrophosphatase; ADPR-PPase; ADP-ribose ribophosphohydrolase

Reaction
* ADP-D-ribose + H2O = AMP + D-ribose 5-phosphate

Reactions in KEGG
* ADP-ribose + H2O <=> AMP + D-Ribose 5-phosphate (R01054)

Substrates
* ADP-D-ribose; H2O

Products
* AMP; D-ribose 5-phosphate

Pathways
* Purine metabolism (map00230)
* Metabolic pathways (map01100)

Orthologs
* manganese-dependent ADP-ribose/CDP-alcohol diphosphatase (ADPRM, K01517): human ADPRM; Arabidopsis AT4G24730
* Alphabaculovirus/Betabaculovirus ADP-ribose diphosphatase (ORF38, K26448)
* ADP-ribose diphosphatase / 8-oxo-dGDP phosphatase / ADP-D-ribose pyrophosphorylase (NUDT5, K13987): human NUDT5
* ADP-ribose/FAD diphosphatase (NUDT23, K18453): Arabidopsis NUDX23
* ADP-ribose/NAD+ diphosphatase (NUDT2_6_7_10, K26956): Arabidopsis NUDT6, NUDT7, NUDT10, NUDT2
* ADP-ribose diphosphatase (nudF, K01515): budding yeast YSA1; E. coli nudF
* ADP-ribose diphosphatase (NUDT9, K13988): human NUDT9
* transient receptor potential cation channel subfamily M member 2 (TRPM2, K04977): human TRPM2

History
* EC 3.6.1.13 created 1965

References
* DOHERTY MD and MORRISON JF. The hydrolysis of adenosine diphosphate ribose by a specific phosphohydrolase of rabbit-muscle extracts. Biochim Biophys Acta 65:364-6 (1962) PMID:14028386
